# Fanconi anemia group M protein (gene FANCM, UniProt Q8IYD8, HMDBP11735, locus 14q21.2); also called Protein FACM, ATP-dependent RNA helicase FANCM, Fanconi anemia-associated polypeptide of 250 kDa, Protein Hef ortholog, FAAP250

Organism: Homo sapiens
EC: 3.6.4.13
Specific function: ATPase required for FANCD2 ubiquitination, a key reaction in DNA repair. Binds to ssDNA but not to dsDNA. Recruited to forks stalled by DNA interstrand cross-links, and required for cellular resistance to such lesions.

## Associated metabolites
Adenosine triphosphate; Water; ADP; Phosphate

## Pathways
Fanconi anemia pathway (map03460)

## Gene Ontology
Biological process: replication fork processing; DNA repair; nucleic acid phosphodiester bond hydrolysis; resolution of meiotic recombination intermediates
Cellular component: FANCM-MHF complex; Fanconi anaemia nuclear complex
Molecular function: chromatin binding; ATP binding; DNA binding; ATP-dependent helicase activity; nuclease activity